Regulon: yfhP regulon
Species: Bacillus subtilis 168
Database: CoryneRegNet 7
Regulator gene: BSU_08620, putative membrane hydrolase

Targets (1):
- yfhP (BSU_08620), putative membrane hydrolase: experimental (DBTBS), PMID 10463184
